# (GlcNAc)7 (Man)3
KEGG glycan G12026

## Properties
Mass: 1926.8
Composition: (GlcNAc)7 (Man)3

## Cross-references
CCSD
GlyTouCan: G78509IY
JCGGDB: JCGG-STR015800
